MNXR206191: reaction in the MetaNetX namespace

Reaction: (1R,5R)-alpha-pinene + H(+) + O2 + NADPH = alpha-Pinene-oxide + NADP(+) + H2O
Mass and charge balanced.
Compounds:
- (1R,5R)-alpha-pinene (MNXM1364658; chebi:28261), C10H16, charge 0, SMILES CC1=CC[C@@H]2C[C@H]1C2(C)C
- H(+) (MNXM1; mnx:PROTON), H, charge 1, SMILES [H+]
- O2 (MNXM735438; chebi:15379), O2, charge 0, SMILES O=O
- NADPH (MNXM738702; chebi:57783), C21H26N7O17P3, charge -4, SMILES NC(=O)C1=CN([C@@H]2O[C@H](COP(=O)([O-])OP(=O)([O-])OC[C@H]3O[C@@H](N4C=NC5=C4N=CN=C5N)[C@H](OP(=O)([O-])[O-])[C@@H]3O)[C@@H](O)[C@H]2O)C=CC1
- alpha-Pinene-oxide (MNXM2972; keggC:C02759), C10H16O, charge 0, SMILES CC12OC1C[C@@H]1C[C@H]2C1(C)C
- NADP(+) (MNXM5; chebi:58349), C21H25N7O17P3, charge -3, SMILES NC(=O)C1=CC=C[N+]([C@@H]2O[C@H](COP(=O)([O-])OP(=O)([O-])OC[C@H]3O[C@@H](N4C=NC5=C4N=CN=C5N)[C@H](OP(=O)([O-])[O-])[C@@H]3O)[C@@H](O)[C@H]2O)=C1
- H2O (WATER; mnx:WATER), H2O, charge 0, SMILES [H]O[H]

The same reaction in each source database:
- VMH P4502C94: O2 + h + Nicotinamide adenine dinucleotide phosphate - reduced + (+)-alpha-pinene => Water + Nicotinamide adenine dinucleotide phosphate + alpha-pinene oxide
